Organism: Bos taurus
Source: PhosphoSitePlus regulatory sites

Modified sites with a known effect (2):
- S333 phosphorylation: LRHKSSLsRRTSSAG | process: cytoskeletal reorganization | PMID 17609201
- S337 phosphorylation: SSLSRRTsSAGSRGK | process: cytoskeletal reorganization | PMID 17609201

Protein: PPP1R16B (protein phosphatase 1 regulatory subunit 16B)
Protein type: Motility/polarity/chemotaxis; Protein phosphatase, regulatory subunit
UniProt: Q95N27
